Organism: Homo sapiens
Source: CollecTRI2
Regulator class: other regulator or complex
Content: signed links from curated resources and from text mining of abstracts (ExTRI2); counts in brackets are statements of an increase or a decrease

Activated targets (1):
- FOS (Fos proto-oncogene, AP-1 transcription factor subunit): GOA

Regulator: CALCR (calcitonin receptor)
